An enzyme

Reaction:
* ATP + deoxyguanosine = ADP + dGMP

Reactions in KEGG:
* ATP + Deoxyguanosine <=> ADP + dGMP (R01967)

Substrates:
* ATP; deoxyguanosine

Products:
* ADP; dGMP

Pathways:
* Purine metabolism (map00230)
* Metabolic pathways (map01100)

This enzyme is deoxyguanosine kinase.
EC 2.7.1.113
Class: Transferases > Transferring phosphorus-containing groups > Phosphotransferases with an alcohol group as acceptor
Systematic name: ATP:deoxyguanosine 5'-phosphotransferase
Also called: deoxyguanosine kinase (phosphorylating); (dihydroxypropoxymethyl)guanine kinase; 2'-deoxyguanosine kinase; NTP-deoxyguanosine 5'-phosphotransferase

Comment:
* Deoxyinosine can also act as acceptor.

Orthologs:
* deoxycitidine/deoxyadenosine/deoxyguanosine kinase (DCK, K00893): human DCK
* deoxyguanosine kinase (DGUOK, K00904): human DGUOK
* deoxyguanosine kinase (dgk2, K25641)
* deoxyguanosine kinase (dgk, K15518)

History:
* EC 2.7.1.113 created 1984

References:
* Barker J and Lewis RA. Deoxyguanosine kinase of neonatal mouse skin tissue. Biochim Biophys Acta 658:111-23 (1981) PMID:6260206
* Gower WR Jr et al. Deoxyguanosine kinase. Distinct molecular forms in mitochondria and cytosol. J Biol Chem 254:2180-3 (1979) PMID:218928
